MNXR157922: Glucosyltransferase galNAc(b1-3)glc

Reaction: Cytoplasmic O antigen group O:30 partial repeat unit (1) on undecaprenyl diphosphate carrier (MNXM1094385) + UDP (MNXM1102128) = Undecaprenyl diphospho N-acetyl-glucosamine (MNXM1363753) + UDP-alpha-D-glucose (MNXM1364019)
Not balanced or not checked.
Compounds:
- Cytoplasmic O antigen group O:30 partial repeat unit (1) on undecaprenyl diphosphate carrier (MNXM1094385; biggM:udcdpglcnac_b1_3_glc)
- UDP (MNXM1102128; chebi:58223), C9H11N2O12P2, charge -3, SMILES O=C1C=CN([C@@H]2O[C@H](COP(=O)([O-])OP(=O)([O-])[O-])[C@@H](O)[C@H]2O)C(=O)N1
- Undecaprenyl diphospho N-acetyl-glucosamine (MNXM1363753; biggM:unaga), C63H103NO12P2, charge -2, SMILES CC(=O)NC1C(OP(=O)([O-])OP(=O)([O-])OCC=C(C)CCC=C(C)CCC=C(C)CCC=C(C)CCC=C(C)CCC=C(C)CCC=C(C)CCC=C(C)CCC=C(C)CCC=C(C)CCC=C(C)C)OC(CO)C(O)C1O
- UDP-alpha-D-glucose (MNXM1364019; chebi:58885), C15H22N2O17P2, charge -2, SMILES O=C1C=CN([C@@H]2O[C@H](COP(=O)([O-])OP(=O)([O-])O[C@H]3O[C@H](CO)[C@@H](O)[C@H](O)[C@H]3O)[C@@H](O)[C@H]2O)C(=O)N1

The same reaction in each source database:
- BiGG GTGLCB13GALNAC (Glucosyltransferase galNAc(b1-3)glc): UDP C9H11N2O12P2 + Cytoplasmic O antigen group O:30 partial repeat unit (1) on undecaprenyl diphosphate carrier = UDPglucose + Undecaprenyl diphospho N-acetyl-glucosamine
